levoglucosan kinase
Rhea reaction RHEA:63428

Enzyme classification: EC 2.7.1.232, levoglucosan kinase
Equation: levoglucosan + ATP + H2O = D-glucose 6-phosphate + ADP + H(+)
Left side:
- levoglucosan: CHEBI:30997; formula C6H10O5, charge 0; SMILES O[C@@H]1[C@@H](O)[C@@H]2OC[C@@H](O2)[C@H]1O
- ATP [ATP(4−)]: CHEBI:30616; formula C10H12N5O13P3, charge -4; SMILES Nc1ncnc2c1ncn2[C@@H]1O[C@H](COP(=O)([O-])OP(=O)([O-])OP(=O)([O-])[O-])[C@@H](O)[C@H]1O
- H2O [water]: CHEBI:15377; formula H2O, charge 0; SMILES O
Right side:
- D-glucose 6-phosphate [D-glucopyranose 6-phosphate(2−)]: CHEBI:61548; formula C6H11O9P, charge -2; SMILES O=P([O-])([O-])OC[C@H]1OC(O)[C@H](O)[C@@H](O)[C@@H]1O
- ADP [ADP(3−)]: CHEBI:456216; formula C10H12N5O10P2, charge -3; SMILES Nc1ncnc2c1ncn2[C@@H]1O[C@H](COP(=O)([O-])OP(=O)([O-])[O-])[C@@H](O)[C@H]1O
- H(+) [hydron]: CHEBI:15378; formula H, charge 1; SMILES [H+]
Reaction SMILES (left to right): O[C@@H]1[C@@H](O)[C@@H]2OC[C@@H](O2)[C@H]1O.NC1=NC=NC2=C1N=CN2[C@@H]1O[C@H](COP(=O)([O-])OP(=O)([O-])OP(=O)([O-])[O-])[C@@H](O)[C@H]1O.[H]O[H]>>O=P([O-])([O-])OC[C@H]1OC(O)[C@H](O)[C@@H](O)[C@@H]1O.NC1=NC=NC2=C1N=CN2[C@@H]1O[C@H](COP(=O)([O-])OP(=O)([O-])[O-])[C@@H](O)[C@H]1O.[H+]
Status: approved, chemically balanced.
Cross-references: MetaCyc RXN-18663
Comment: Published in: Dai, J., Yu, Z., He, Y., Zhang, L., Bai, Z., Dong, Z., Du, Y. and Zhang, H. Cloning of a novel levoglucosan kinase gene from Lipomyces starkeyi and its expression in Escherichia coli. World J. Microbiol. Biotechnol. 25 (2009) 1589–1595. DOI:10.1007/s11274-009-0048-9

Enzymes curated in Swiss-Prot (1 proteins, 1 organisms):
- Lipomyces starkeyi (Oleaginous yeast): Levoglucosan kinase (B3VI55; physiological direction left-to-right; experimental; PMID:21719279, PMID:26354439)

Literature: PMID:12356473, PMID:26433384, PMID:21719279, PMID:26354439
